Dissecting the regulatory roles of ORM proteins in the sphingolipid pathway of plants
Dissecting the regulatory roles of ORM proteins in the sphingolipid pathway of plants. Adil Alsiyabi, et al. PLoS Comput Biol. 2021 Jan;17(1):e1008284. PMC7872301, F4

A metabolic and regulatory network displaying the mechanism predicted to be responsible for the emerging observed behavior of the pathway. Ceramides repress ORM-mediated activation of CSII. Blue lines indicate regulatory interactions identified in previous studies and red lines indicate novel interactions predicted in this study.

Candidate Mus musculus genes, from OCR of the figure and alias matching: Spt, Cs, Csi
